Pathway figure: Distinct roles of myofibroblast-specific Smad2 and Smad3 signaling in repair and remodeling of the infarcted heart
Paper: Distinct roles of myofibroblast-specific Smad2 and Smad3 signaling in repair and remodeling of the infarcted heart. Shuaibo Huang, et al. J Mol Cell Cardiol. ;132:84-97. PMC6579679, F8
Automatic matches of the figure's words to Homo sapiens gene names (unchecked): VANGL2, SMAD2, SMAD3, RHOA, SMAD4
Automatic matches of the figure's words to Mus musculus gene names (unchecked): Vangl2, Smad2, Smad3, Rhoa, Smad4

Caption: A: TGF-βs bind and sequentially transphosphorylate type I and type II TGF-β receptors (TβRI, TβRII respectively), leading to downstream phosphorylation of Smad2 and Smad3. Activated Smad2 and Smad3 form complexes with the common Smad, Smad4 and translocate to the nucleus, where they may interact with a wide range of transcriptional activators and repressors and regulate transcription. In activated fibroblasts, Smad3 mediates expression of surface integrins (ITG), promoting interactions with other cells and the extracellular matrix (ECM). Moreover, Smad3 mediates expression of RhoA, a downstream effector of the Wnt/Fz/Vangl2 PCP pathway that may promote fibroblast alignment. In contrast, Smad2 does not critically affect α2 and α5 integrin expression and downmodulates RhoA synthesis. The distinct effects of Smad2 and Smad3 may explain the in vivo phenotypes observed in mice with fibroblast-specific Smad2 and Smad3 loss. Smad3 knockdown, but not Smad2 loss, perturbs myofibroblast polarization and formation of aligned myofibroblast arrays in the infarct, a process critical for organization of the healing scar (B).
